# PhoB - Desulfovibrionales

Organism: Desulfovibrionales
Source: RegPrecise 3
Regulator type: Transcription factor
Regulation mode: activator
Genomes: Desulfovibrio desulfuricans G20 (27 genes); Desulfovibrio vulgaris Hildenborough (23 genes); Desulfovibrio vulgaris str. Miyazaki F (12 genes); Desulfovibrio piger ATCC 29098 (8 genes); Desulfohalobium retbaense DSM 5692 (11 genes); Desulfovibrio desulfuricans subsp. desulfuricans str. ATCC 27774 (8 genes); Desulfomicrobium baculatum DSM 4028 (27 genes); Desulfovibrio salexigens DSM 2638 (22 genes); Desulfovibrio magneticus RS-1 (20 genes)
Most common sites: CTGTCATTCTGTTGTCAC, TTGTCACACAGCTGGCAC, ATGTTATTTAACCGTCAC, TTGTCACACGATTGTTAC, TTGTAACAATCGTGTGAC, CGGTCACACGGCTGTCAC

Regulated gene orthologs, most conserved first:
- pstC-2 (Phosphate transport system permease protein PstC (TC 3.A.1.7.1)): 8 of 9 genomes (Dde_1061, DVU2478, DvMF_2566, DESPIG_03035, Ddes_0565, Dbac_2680, Desal_3472, DMR_38870)
- pstA-2 (Phosphate transport system permease protein PstA (TC 3.A.1.7.1)): 8 of 9 genomes (Dde_1060, DVU2479, DvMF_2567, DESPIG_03034, Ddes_0564, Dbac_2681, Desal_3471, DMR_38860)
- phoB (phosphate regulon transcriptional regulator PhoB): 8 of 9 genomes (Dde_2387, DVU1083, DvMF_0882, DESPIG_03037, Ddes_0567, Dbac_2662, Desal_3695, DMR_02640)
- pstS (Phosphate ABC transporter, periplasmic phosphate-binding protein PstS (TC 3.A.1.7.1)): 6 of 9 genomes (Dde_1062, DVU2477, DESPIG_03036, Ddes_0566, Desal_3473, DMR_38880)
- pstB-1 (Phosphate transport ATP-binding protein PstB (TC 3.A.1.7.1)): 4 of 9 genomes (Dde_2386, DVU1084, DESPIG_03039, Ddes_0569)
- phoU (Phosphate transport system regulatory protein PhoU): 3 of 9 genomes (Dde_2385, DVU1085, Dbac_2659)
- phnC (ATPase): 1 of 9 genomes (Dde_3324)
- phnD (phosphonate ABC transporter, periplasmic phosphonate-binding protein, putative): 1 of 9 genomes (Dde_3325)
- phnE (Phosphonate ABC transporter permease protein phnE (TC 3.A.1.9.1)): 1 of 9 genomes (Dde_3326)
- phoH (Predicted ATPase related to phosphate starvation-inducible protein PhoH): 1 of 9 genomes (Dde_1059)
- dppA (putative oligopeptide ABC transporter binding protein): 1 of 9 genomes (Dde_1185)
- dppB (dipeptide ABC transporter, permease protein): 1 of 9 genomes (Dde_1184)
- dppC (putative permease of ABC transporter): 1 of 9 genomes (Dde_1183)
- dppD (oligopeptide/dipeptide ABC transporter, ATPase subunit): 1 of 9 genomes (Dde_1182)
- oppF (oligopeptide/dipeptide ABC transporter, ATP-binding protein-like): 1 of 9 genomes (Dde_1181)
- oppC (oligopeptide/dipeptide ABC transporter, permease protein): 1 of 9 genomes (Dde_0273)
- oppD (Oligopeptide/dipeptide ABC transporter, ATP-binding protein): 1 of 9 genomes (Dde_0272)
- hemL (glutamate-1-semialdehyde-2,1-aminomutase): 1 of 9 genomes (DVU3168)
- cbiG (Cobalamin biosynthesis protein CbiG): 1 of 9 genomes (DVU3169)
- pstB (phosphate import ATP-binding protein PstB): 1 of 9 genomes (DMR_20240)
- corA (Mg2+ transporter protein, CorA family protein): 1 of 9 genomes (DMR_20280)

Biological process: Phosphate metabolism
Effector: Inorganic phosphate
Regulator family: OmpR
